N-acetylmuramate degradation in Pseudothermotoga lettingae (strain ATCC BAA-301 / DSM 14385 / NBRC 107922 / TMO) (Thermotoga lettingae)

Class: Amino-sugar metabolism

Member: N-acetylmuramic acid 6-phosphate etherase, gene murQ (Tlet_1690), UniProt A8F7W0, EC 4.2.1.126
  N-acetyl-D-muramate 6-phosphate + H2O = N-acetyl-D-glucosamine 6-phosphate + (R)-lactate [RHEA:26410]
  Evidence for the pathway: by sequence model
